Reaction: N-dodecanoylethanolamine (MNXM59819) [side 1] = N-dodecanoylethanolamine (MNXM59819) [side 2]
Mass and charge balanced. Transport between compartments.
Compounds:
- N-dodecanoylethanolamine (MNXM59819; chebi:85263), C14H29NO2, charge 0, SMILES CCCCCCCCCCCC(=O)NCCO

The same reaction in each source database:
- BiGG: C12:0-Ethanolamide, Didecanoyl Ethanolamide [model boundary] = C12:0-Ethanolamide, Didecanoyl Ethanolamide [extracellular]

Names: Exchange of C12:0-Ethanolamide, Didecanoyl Ethanolamide

Source identifiers: BiGG EX_didecaeth_e
MetaNetX MNXR156742
